Pathway: AMP biosynthesis via de novo pathway
Organism: Nostoc punctiforme (strain ATCC 29133 / PCC 73102)

Class: Purine metabolism

Sub-pathway: AMP from IMP
Step 1 of 2: Adenylosuccinate synthetase, gene purA (Npun_F0612), UniProt B2J8B7, EC 6.3.4.4
  IMP + L-aspartate + GTP = N(6)-(1,2-dicarboxyethyl)-AMP + GDP + phosphate + 2 H(+) [RHEA:15753]
  Cofactors: Mg(2+)
  Location: Cytoplasm
  Evidence for the pathway: by sequence model
